Roussy-Levy syndrome
KEGG disease H01155
Category: Nervous system disease

Roussy-Levy syndrome (RLS) is a dominantly inherited early-onset syndrome consisting of gait ataxia, pes cavus, areflexia, eventually associated with muscle atrophy, postural tremors, limb ataxia, kyphoscoliosis, and sensory loss. The RLS subtype is not genetically homogeneous. RLS has been described as a phenotypic variant of Charcot-Marie-Tooth disease type 1A (CMT-1A) associated with duplications of the PMP22 gene. A mutations in the MPZ gene has been revealed indicating that the original RLS may fall under the CMT-1B subgroup of hereditary demyelinating neuropathies.

[Genes]
MPZ (myelin protein zero)
PMP22 (peripheral myelin protein 22)

[Pathways]
Cell adhesion molecule (CAM) interaction (hsa04514)
IGSF CAM signaling (hsa04517)
Peroxisome (hsa04146)

[Networks]
IgSF CAM signaling (nt06546)

[Classification]
Human diseases in ICD-11 classification > 08 Diseases of the nervous system > Disorders of nerve root, plexus or peripheral nerves > Hereditary neuropathy > 8C20  Hereditary motor and sensory neuropathy
Pathway-based classification of diseases > Cellular processes > nt06546  IgSF CAM signaling

[Cross-references]
ICD-11: 8C20.Y
MeSH: D002607
OMIM: 180800

[References]
Zubair S et al. A novel point mutation in the PMP22 gene in a family with Roussy-Levy syndrome. J Neurol 255:1417-8 (2008) doi:10.1007/s00415-008-0896-5
Haubrich C et al. Hypertrophic nerve roots in a case of Roussy-Levy syndrome. Neuroradiology 44:933-7 (2002) doi:10.1007/s00234-002-0847-2
Plante-Bordeneuve V et al. The Roussy-Levy family: from the original description to the gene.
